# Alimemazine H1-Antihistamine Immune Response Action Pathway (SMP0175089, PW176776)

Organism: Homo sapiens
Category: Metabolite Pathway / Drug Action

## Proteins
Nuclear factor NF-kappa-B p105 subunit (NFKB1, P19838); Inositol 1,4,5-trisphosphate receptor type 1 (ITPR1, Q14643); Protein kinase C alpha type (PRKCA, P17252); Voltage-dependent P/Q-type calcium channel subunit alpha-1A (CACNA1A, O00555); Voltage-dependent L-type calcium channel subunit beta-1 (CACNB1, Q02641); Voltage-dependent calcium channel subunit alpha-2/delta-2 (CACNA2D2, Q9NY47); Histamine H1 receptor (HRH1, P35367); Phospholipase

## Genes in the diagram
PRKCB, GNAQ, PLCB1

## Compounds and other labels in the diagram
Alimemazine; Antigen; Calcium; diacylglycerol; Histamine; Inhibition; Inositol 1,4,5-trisphosphate; Phosphatidylinositol 4,5-bisphosphate; Protein

## Description
Alimemazine is an antihistamine agent used to prevent and relieve allergic conditions which cause pruritus and other allergic skin conditions, including urticaria. H1-antihistamines interfere with the agonist action of histamine at the H1 receptor and are administered to attenuate inflammatory process in order to treat conditions such as allergic rhinitis, allergic conjunctivitis, and urticaria. H1-antihistamines act on H1 receptors in T-cells to inhibit the immune response, in blood vessels to constrict dilated blood vessels, and in smooth muscles of lungs and intestines to relax those muscles. H1-antihistamines interfere with the agonist action of histamine at the H1 receptor and are administered to attenuate inflammatory process in order to treat conditions such as allergic rhinitis, allergic conjunctivitis, and urticaria. Reducing the activity of the NF-κB immune response transcription factor through the phospholipase C and the phosphatidylinositol (PIP2) signalling pathways also decreases antigen presentation and the expression of pro-inflammatory cytokines, cell adhesion molecules, and chemotactic factors. Furthermore, lowering calcium ion concentration leads to increased mast cell stability which reduces further histamine release. First-generation antihistamines readily cross the blood-brain barrier and cause sedation and other adverse central nervous system (CNS) effects (e.g. nervousness and insomnia). Second-generation antihistamines are more selective for H1-receptors of the peripheral nervous system (PNS) and do not cross the blood-brain barrier. Consequently, these newer drugs elicit fewer adverse drug reactions.

## References
PMID 22035879, PMID 7913608, PMID 2174351, PMID 29126136, PMID 11118617, PMID 10760467, PMID 9628581, PMID 7945203, PMID 7852357, PMID 7500840, PMID 11176968, PMID 10049321, PMID 8898206, PMID 1385409, PMID 1309651, PMID 7916667, PMID 9880589, PMID 1076